Organism: Mus musculus

Receptors in cell-cell communication lists:
- Itga2b (Integrin alpha-IIb): listed by Cain 2020, ConnectomeDB2025, LIANA mouse consensus, OmniPath ligrecextra, Skelly 2018; PMID 15031111, 23551977, 2018974, 26631735
- Itga5 (Integrin alpha-5): listed by Cain 2020, CellTalkDB, LIANA mouse consensus, OmniPath ligrecextra, Skelly 2018; PMID 15031111
- Itgav (Integrin alpha-V): listed by Cain 2020, ConnectomeDB2025, OmniPath ligrecextra, Skelly 2018; inferred from the human pair; PMID 15031111
- Itgb1 (Integrin beta-1): listed by Cain 2020, LIANA mouse consensus, OmniPath ligrecextra, Skelly 2018; PMID 15031111
- Itgam (Integrin alpha-M): listed by Cain 2020, LIANA mouse consensus, Skelly 2018
- Itgb3 (Integrin beta-3): listed by ConnectomeDB2025, LIANA mouse consensus, OmniPath ligrecextra; PMID 15031111, 2018974, 23551977, 32196115, 26631735
- Tlr4 (Toll-like receptor 4): listed by ConnectomeDB2025, LIANA mouse consensus, OmniPath ligrecextra; inferred from the human pair; PMID 24661950, 32196115
- Cdh5 (Cadherin-5): listed by ConnectomeDB2025, LIANA mouse consensus; inferred from the human pair; PMID 19413351
- Itgb2 (Integrin beta-2): listed by Cain 2020, Skelly 2018
- D3YYP8: listed by OmniPath ligrecextra; PMID 16601240
- E9Q604: listed by OmniPath ligrecextra; PMID 16601240
- Klk6: listed by Ding 2016
- Q3U1U4: listed by OmniPath ligrecextra; PMID 16601240

Ligand: Fgb
Protein name: Fibrinogen beta chain